MIR32 (microRNA 32)
Signalling relations curated in SPIKE. Organism: Homo sapiens.

- Downstream: MIR32 inhibits (-) BCL2L11 [Ambs 2008, PMID 18676839]